Source: MetaCyc pathway diagram

Processes:
1. [dermatan] containing N-acetyl-D-galactosamine + PAPS => 3',5'-ADP + [dermatan sulfate] containing 4-O-sulfo-N-acetyl-D-galactosamine + H+
   catalysed by: UNQ1925
2. PAPS + [dermatan sulfate] containing 4-O-sulfo-N-acetyl-D-galactosamine => H+ + 3',5'-ADP + [dermatan sulfate] containing 4,6-di-O-sulfo-N-acetyl-D-galactosamine
   catalysed by: N-acetylgalactosamine 4-sulfate 6-O-sulfotransferase
3. a [chondroitin] containing β-D-glucuronate => a [dermatan] containing α-L-iduronate
   catalysed by: SART-2
4. PAPS + a [dermatan] containing α-L-iduronate => [dermatan-sulfate] containing 2-O-sulfo-α-L-iduronate + 3',5'-ADP
   catalysed by: uronyl 2-sulfotransferase

Pathway name: dermatan sulfate biosynthesis

Identifier: PWY-6568
